MNXR117441: RXN-12251.c

Reaction: a reduced two electron carrier + O2 + Benzyl-6-hydroxy-2-cyclohexene-on-oyl = Acceptor + (2-hydroxyphenyl)methyl 1-hydroxy-6-oxocyclohex-2-ene-1-carboxylate + H2O
Not balanced or not checked.
Compounds:
- a reduced two electron carrier (MNXM36; metacycM:Donor-H2), H4*, charge 0, SMILES [H][*]([H])([H])[H]
- O2 (MNXM735438; chebi:15379), O2, charge 0, SMILES O=O
- Benzyl-6-hydroxy-2-cyclohexene-on-oyl (MNXM8328; chebi:195575), C14H14O4, charge 0, SMILES O=C1CCC=CC1(O)C(=O)OCC1=CC=CC=C1
- Acceptor (MNXM8975; keggC:C00028)
- (2-hydroxyphenyl)methyl 1-hydroxy-6-oxocyclohex-2-ene-1-carboxylate (MNXM9101; metacycM:CPD-13174), C14H14O5, charge 0, SMILES O=C1CCC=CC1(O)C(=O)OCC1=CC=CC=C1O
- H2O (WATER; mnx:WATER), H2O, charge 0, SMILES [H]O[H]

The same reaction in each source database:
- MetaCyc RXN-12251: benzyl 1-hydroxy-6-oxocyclohex-2-ene-1-carboxylate + dioxygen + a reduced two electron carrier => (2-hydroxyphenyl)methyl 1-hydroxy-6-oxocyclohex-2-ene-1-carboxylate + H2O + an oxidized electron carrier
- ModelSEED rxn22710 (RXN-12251.c): O2 + benzyl-6-hydroxy-2-cyclohexene-on-oyl + Donor-H2 = H2O + Acceptor + 2-cyclohexene-1-carboxylic acid, 1-hydroxy-6-oxo-, (2-hydroxyphenyl)methyl ester
